TERF2IP (telomeric repeat binding factor 2, interacting protein)
Signalling relations curated in SPIKE. Organism: Homo sapiens.

Member of: TRF2 (complex)
Upstream: NSMCE2 activates (+) TERF2IP by sumoylation [De Piccoli 2009, PMID 19308705]
Upstream: ATM regulates (effect not stated) TERF2IP by phosphorylation [Matsuoka 2007, PMID 17525332]
Interacts with: POT1 (Y2H) [PMID 17145710]; ORC2 [PMID 16799465]; RPS27A [PMID 16499958]; XRCC5 (Y2H) [PMID 17145710]; AP2B1 (IP) [PMID 16189514]; TERF2 (Y2H) [PMID 17145710]; MDC1 (Y2H) [PMID 17145710]; TINF2 (Y2H) [PMID 17145710]; RAD50 (Y2H) [PMID 17145710]; SLX4 (IP) [PMID 19596235]; EGFR (IP) [PMID 16499958]; HSPA1A (Y2H) [PMID 17145710]; TBPL1 (IP) [PMID 19651898]; XRCC6 (Y2H) [PMID 17145710]